Reaction: Isotetradecanoylcardiolipin (B. subtilis) (MNXM18772) + glycerol (MNXM89612) = 2 Diisotetradecanoylphosphatidylglycerol (MNXM5132)
Not balanced or not checked.
Compounds:
- Isotetradecanoylcardiolipin (B. subtilis) (MNXM18772; seedM:cpd15796)
- glycerol (MNXM89612; chebi:17754), C3H8O3, charge 0, SMILES OCC(O)CO
- Diisotetradecanoylphosphatidylglycerol (MNXM5132; seedM:cpd15724)

The same reaction in each source database:
- ModelSEED: 2 Diisotetradecanoylphosphatidylglycerol = Glycerol + Isotetradecanoylcardiolipin (B. subtilis)

Names: isotetradecanoyl-cardiolipin synthase

Source identifiers: ModelSEED rxn10339
MetaNetX MNXR136335
